1 reaction in ModelSEED biochemistry, ordered through shared intermediates.

1. H2O + D-Nopaline + Acceptor <=> 2-Oxoglutarate + L-Arginine + Donor-H2
  Nopaline synthase, rxn19374; EC 1.5.1.19

Name of this MetaCyc pathway: nopaline degradation
Classes: Nitrogen Containing Secondary Compound Degradation; Secondary Metabolite Degradation; Degradation/Utilization/Assimilation